RHEA:25342: urea + H2O = carbamate + NH4(+)

Participants:
- urea: CHEBI:16199; formula CH4N2O, charge 0; SMILES NC(N)=O
- H2O [water]: CHEBI:15377; formula H2O, charge 0; SMILES O
- carbamate: CHEBI:13941; formula CH2NO2, charge -1; SMILES NC(=O)[O-]
- NH4(+) [ammonium]: CHEBI:28938; formula H4N, charge 1; SMILES [NH4+]
Reaction SMILES (left to right): NC(N)=O.[H]O[H]>>NC(=O)[O-].[H][N+]([H])([H])[H]
Status: approved, chemically balanced.
Comment: RHEA:25342 part of RHEA:20557

Literature: PMID:16076178
